Regulon: YybA regulon
Organism: Bacillus subtilis subsp. subtilis str. 168
Source: RegPrecise 3
Regulator type: Transcription factor
Regulation mode: repressor
Size: 5 genes in 3 operons
Method: comparative genomics reconstruction; positions are relative to the first gene's start codon
Biological process: Polyamine homeostasis
Regulator family: MarR
Regulator locus tag: BSU40710
Regulog: YybA - Bacillales

Regulated operons:
- yybA. Site: TTTTTGTTGTAATTGCAACAAAAA at -43 (score 7.2). Genes: yybA (BSU40710): Transcriptional regulator, MarR family.
- paiA-paiB. Sites: TTTTTGTTGTAAATACAGCAAAGT at -199 (score 6.2); ATTTTATTGCATTTACAACAAAAT at -151 (score 7). Genes: paiA (BSU32150): N1-spermidine/spermine acetyltransferase; paiB (BSU32140): Putative FMN-binding protein.
- yyaT-yyaS. Site: TTTTTGTTGCAATTACAACAAAAA at -100 (score 7.2). Genes: yyaT (BSU40720): Putative GCN5-related N-acetyltransferase; yyaS (BSU40730): Putative integral inner membrane protein.
